Pathway figure: Carbon: Nitrogen Interaction Regulates Expression of Genes Involved in N-Uptake and Assimilation in Brassica juncea L.
Paper: Carbon: Nitrogen Interaction Regulates Expression of Genes Involved in N-Uptake and Assimilation in Brassica juncea L. Parul Goel, et al. PLoS One. 2016;11(9):e0163061. PMC5026376, Fig 1

Caption: The carbon metabolic pathway provides energy (ATP) and reducing potential NAD(P)H to nitrogen assimilation process. Moreover, the carbon skeleton part in amino acids also comes from 2-OG (2-oxoglutarate) of TCA (Tricarboxylic acid cycle) cycle. Nitrate transporter (NRT), Ammonia transporter (AMT), Nitrate Reductase (NR), Nitrite Reductase (NiR), Glutamine Synthetase isoforms (GS1, GS2), Glutamate Synthase (GOGAT), Glutamate (Glu), Glutamine (Gln), 2-OG (2-Oxoglutarate), Phosphoenol pyruvate (PEP), Pyruvate kinase (PK), Oxaloacetic acid (OAA).
